Pathway figure: Proposed deregulation of type I IFN signalling pathway by AFB1
Paper: Aflatoxin B1 inhibits the type 1 interferon response pathway via STAT1 suggesting another mechanism of hepatocellular carcinoma. Patrick W. Narkwa, et al. Infect Agent Cancer. 2017;12:17. PMC5360051, F5
Candidate Homo sapiens genes, from OCR of the figure and alias matching: JAK1, TYK2, STAT2

Caption: Proposed deregulation of type I IFN signalling pathway by AFB1. The type I IFN signalling pathway begins when ligand such as IFN-α/β molecules binds to IFNAR1/2 which are associated with Tyk2 and JAK1 respectively. The interaction between IFN-α/β and the receptor results in phosphorylation and activation of Tyk2 and JAK1. The activated JAKs in turn recruit and phosphorylate STAT1 and STAT2 on tyrosine 701 (727 as well) and 690 respectively. The phosphorylated and activated STAT1 and STAT2 come together and form heterodimer. The dimerized STAT1 and STAT2 recruits IRF-9 and form the ISGF-3 transcription factor complex. The ISGF-3 enters the nucleus and interacts with ISRE which results in the transcription of IFN-inducible genes that switch on the anti-cancer as well as the anti-viral defense system. The current study has demonstrated that AFB1 suppresses or inhibits the mRNA expression levels of JAK1, STAT1 and OAS3 (indicated by red font and straight lines crossed at one end). In addition, protein expression level of STAT1 was also demonstrated to be inhibited by AFB1
